PCDHB11: pathway-derived functional interactions
Reactome functional interaction network. Organism: Homo sapiens.

PCDHB11 is acted on by [catalysis, same complex, shared input] CTNNB1.
PCDHB11 is acted on by [expression control] CREB1, JUN, TFAP2A.
PCDHB11 is functionally linked, without direction, to [same complex, shared input] ACTA1, ACTA2, ACTB, ACTBL2, ACTC1, ACTG1, ACTG2, CTNNA2.
PCDHB11 is functionally linked, without direction, to [same complex] CTNNA1, CTNNA3, CTNNAL1.
PCDHB11 is functionally linked, without direction, to [shared input] CDH1, CDH10, CDH11, CDH12, CDH13, CDH15, CDH16, CDH17, CDH18, CDH19, CDH20, CDH22, CDH23, CDH24, CDH3, CDH4, CDH5, CDH6, CDH7, CDH8, CDH9, CDHR1, CDHR2, CELSR1, CELSR2, CELSR3, DCHS1, FAT1, FAT2, PCDH1, PCDH10, PCDH11X, PCDH11Y, PCDH12, PCDH15, PCDH20, PCDH7, PCDH8, PCDH9, PCDHA1, PCDHA10, PCDHA11, PCDHA12, PCDHA13, PCDHA2, PCDHA3, PCDHA4, PCDHA5, PCDHA6, PCDHA7, PCDHA8, PCDHA9, PCDHAC1, PCDHAC2, PCDHB1, PCDHB10, PCDHB12, PCDHB13, PCDHB14, PCDHB15, PCDHB16, PCDHB2, PCDHB3, PCDHB4, PCDHB5, PCDHB6, PCDHB7, PCDHB8, PCDHGA1, PCDHGA10, PCDHGA11, PCDHGA12, PCDHGA2, PCDHGA3, PCDHGA5, PCDHGA6, PCDHGA7, PCDHGA8, PCDHGB1, PCDHGB2, PCDHGB4, PCDHGB6, PCDHGB7, PCDHGC3, PCDHGC4, PCDHGC5.